Organism: Prochlorococcus marinus (strain MIT 9313)

Sub-pathway: S-adenosyl-L-methionine from L-methionine
Step 1 of 1: S-adenosylmethionine synthase, gene metK (PMT_1670), UniProt Q7V5A2, EC 2.5.1.6
  L-methionine + ATP + H2O = S-adenosyl-L-methionine + phosphate + diphosphate [RHEA:21080]
  Cofactors: Mg(2+), K(+)
  Location: Cytoplasm
  Evidence for the pathway: by sequence model

Pathway: S-adenosyl-L-methionine biosynthesis (amino-acid biosynthesis) in Prochlorococcus marinus (strain MIT 9313).
